Isopentenyl diphosphate biosynthesis via DXP pathway in Macrococcoides caseolyticum (strain JCSC5402) (Macrococcus caseolyticus)

Class: Isoprenoid biosynthesis

Sub-pathway: isopentenyl diphosphate from 1-deoxy-D-xylulose 5-phosphate
Step 1 of 6: 1-deoxy-D-xylulose 5-phosphate reductoisomerase, gene dxr (MCCL_0846), UniProt B9EBE2, EC 1.1.1.267
  1-deoxy-D-xylulose 5-phosphate + NADPH + H(+) => 2-C-methyl-D-erythritol 4-phosphate + NADP(+) [RHEA:13717]
  Cofactors: Mg(2+), Mn(2+)
  Function: Catalyzes the NADPH-dependent rearrangement and reduction of 1-deoxy-D-xylulose-5-phosphate (DXP) to 2-C-methyl-D-erythritol 4-phosphate (MEP).
  Evidence for the pathway: by sequence model
Step 3 of 6: 4-diphosphocytidyl-2-C-methyl-D-erythritol kinase, gene ispE (MCCL_1918), UniProt B9E8V7, EC 2.7.1.148
  4-CDP-2-C-methyl-D-erythritol + ATP = 4-CDP-2-C-methyl-D-erythritol 2-phosphate + ADP + H(+) [RHEA:18437]
  Function: Catalyzes the phosphorylation of the position 2 hydroxy group of 4-diphosphocytidyl-2C-methyl-D-erythritol.
  Evidence for the pathway: by sequence model
Step 5 of 6: 4-hydroxy-3-methylbut-2-en-1-yl diphosphate synthase (flavodoxin), gene ispG (MCCL_1202), UniProt B9E6U1, EC 1.17.7.3
  (2E)-4-hydroxy-3-methylbut-2-enyl diphosphate + oxidized [flavodoxin] + H2O + 2 H(+) = 2-C-methyl-D-erythritol 2,4-cyclic diphosphate + reduced [flavodoxin] [RHEA:43604]
  Cofactors: [4Fe-4S] cluster
  Function: Converts 2C-methyl-D-erythritol 2,4-cyclodiphosphate (ME-2,4cPP) into 1-hydroxy-2-methyl-2-(E)-butenyl 4-diphosphate.
  Evidence for the pathway: by sequence model
Step 6 of 6: 4-hydroxy-3-methylbut-2-enyl diphosphate reductase, gene ispH (MCCL_1209), UniProt B9E6U8, EC 1.17.7.4
  isopentenyl diphosphate + 2 oxidized [2Fe-2S]-[ferredoxin] + H2O = (2E)-4-hydroxy-3-methylbut-2-enyl diphosphate + 2 reduced [2Fe-2S]-[ferredoxin] + 2 H(+) [RHEA:24488]
  dimethylallyl diphosphate + 2 oxidized [2Fe-2S]-[ferredoxin] + H2O = (2E)-4-hydroxy-3-methylbut-2-enyl diphosphate + 2 reduced [2Fe-2S]-[ferredoxin] + 2 H(+) [RHEA:24825]
  Cofactors: [4Fe-4S] cluster
  Evidence for the pathway: by sequence model
